# Fumarate hydratase class I, aerobic (fumA, b1612, UniProt P0AC33); also called Fumarase

Organism: Escherichia coli K-12 MG1655
EC: 4.2.1.2, 5.3.2.2
General function: Involved in lyase activity
Specific function: It functions as an aerobic enzyme in the citric acid cycle. It accounts for about 80% of the fumarase activity when the bacteria grows aerobically

## Reactions
L-Malic acid => Fumaric acid + Water (PMID 22102590)
Fumaric acid + Water => L-Malic acid

## Metabolites
Fumaric acid; L-Malic acid; Water

## Gene Ontology
Function: carbon-oxygen lyase activity; catalytic activity; fumarate hydratase activity; hydro-lyase activity; lyase activity
Process: cellular metabolic process; generation of precursor metabolites and energy; metabolic process

## References
PMID 9097039, PMID 9278503, PMID 3005475, PMID 16738553, PMID 9298646, PMID 6328431, PMID 1917897, PMID 3282546